COL17A1: innate immunity interactions
Curated in InnateDB. Organism: Homo sapiens.

- TP63 interacts with COL17A1 (physical association; COL17A1 dna). chromatin immunoprecipitation assay, keratinocyte, skin, PMID 20424327